# MPZ signalling
Organism: Mus musculus
Source: CellChatDB v2

Ligand -> receptor pairs (+ joins subunits):
Mpz -> Mpzl1 (cell-cell contact; KEGG: mmu04514)
Mpz -> Mpz (cell-cell contact; KEGG: mmu04514)
Mpzl1 -> Mpzl1 (cell-cell contact; KEGG: mmu04514)

Ligand-side genes: Mpz (Myelin protein P0); Mpzl1 (Myelin protein zero-like protein 1)
Receptor genes: Mpz (Myelin protein P0); Mpzl1 (Myelin protein zero-like protein 1)